Pathway: UMP biosynthesis via de novo pathway
Organism: Sulfurovum sp. (strain NBC37-1)

Class: Pyrimidine metabolism

Sub-pathway: (S)-dihydroorotate from bicarbonate
Step 2 of 3: Aspartate carbamoyltransferase catalytic subunit, gene pyrB (SUN_2068), UniProt A6QC00, EC 2.1.3.2
  carbamoyl phosphate + L-aspartate = N-carbamoyl-L-aspartate + phosphate + H(+) [RHEA:20013]
  Function: Catalyzes the condensation of carbamoyl phosphate and aspartate to form carbamoyl aspartate and inorganic phosphate, the committed step in the de novo pyrimidine nucleotide biosynthesis pathway.
  Evidence for the pathway: by sequence model

Sub-pathway: orotate from (S)-dihydroorotate (quinone route)
Step 1 of 1: Dihydroorotate dehydrogenase (quinone), gene pyrD (SUN_0811), UniProt A6Q8G0, EC 1.3.5.2
  (S)-dihydroorotate + a quinone = orotate + a quinol [RHEA:30187]
  Cofactors: FMN
  Location: Cell membrane; Peripheral membrane protein
  Function: Catalyzes the conversion of dihydroorotate to orotate with quinone as electron acceptor.
  Evidence for the pathway: by sequence model

Sub-pathway: UMP from orotate
Step 1 of 2: Orotate phosphoribosyltransferase, gene pyrE (SUN_0035), UniProt A6Q687, EC 2.4.2.10
  orotidine 5'-phosphate + diphosphate = orotate + 5-phospho-alpha-D-ribose 1-diphosphate [RHEA:10380]
  Cofactors: Mg(2+)
  Evidence for the pathway: by sequence model
Step 2 of 2: Orotidine 5'-phosphate decarboxylase, gene pyrF (SUN_0676), UniProt A6Q826, EC 4.1.1.23
  orotidine 5'-phosphate + H(+) = UMP + CO2 [RHEA:11596]
  Function: Catalyzes the decarboxylation of orotidine 5'-monophosphate (OMP) to uridine 5'-monophosphate (UMP).
  Evidence for the pathway: by sequence model
